TRNA-queuosine biosynthesis in Rhizobium johnstonii (strain DSM 114642 / LMG 32736 / 3841) (Rhizobium leguminosarum bv. viciae)

Class: tRNA modification

Member: S-adenosylmethionine:tRNA ribosyltransferase-isomerase, gene queA (RL2406), UniProt Q1MGM3, EC 2.4.99.17
  7-aminomethyl-7-carbaguanosine(34) in tRNA + S-adenosyl-L-methionine = epoxyqueuosine(34) in tRNA + adenine + L-methionine + 2 H(+) [RHEA:32155]
  Location: Cytoplasm
  Function: Transfers and isomerizes the ribose moiety from AdoMet to the 7-aminomethyl group of 7-deazaguanine (preQ1-tRNA) to give epoxyqueuosine (oQ-tRNA).
  Evidence for the pathway: by sequence model
Member: NADPH-dependent 7-cyano-7-deazaguanine reductase, gene queF (RL3517), UniProt Q1MDH2, EC 1.7.1.13
  7-aminomethyl-7-carbaguanine + 2 NADP(+) = 7-cyano-7-carbaguanine + 2 NADPH + 3 H(+) [RHEA:13409]
  Location: Cytoplasm
  Evidence for the pathway: by sequence model
